Ortholog: sphinganine-1-phosphate aldolase
KEGG ortholog K01634
Symbol: SGPL1, DPL1
EC: 4.1.2.27

[Reactions catalysed]
  Sphinganine 1-phosphate <=> Ethanolamine phosphate + Hexadecanal (R02464)
  Sphingosine 1-phosphate <=> Ethanolamine phosphate + Hexadecenal (R06516)

[Pathways]
  Sphingolipid metabolism (map00600)
  Metabolic pathways (map01100)
  Sphingolipid signaling pathway (map04071)

[Modules]
  Sphingosine degradation (M00100)

[Diseases]
  Nephrotic syndrome (H01657)

[Functional classification]
  Enzymes > 4. Lyases > 4.1  Carbon-carbon lyases > 4.1.2  Aldehyde-lyases > 4.1.2.27  sphinganine-1-phosphate aldolase

[Genes in model organisms]
  Homo sapiens (human): SGPL1
  Mus musculus (house mouse): Sgpl1
  Drosophila melanogaster (fruit fly): Sply
  Caenorhabditis elegans (nematode): spl-2, spl-1
  Saccharomyces cerevisiae (budding yeast): DPL1
  Arabidopsis thaliana (thale cress): DPL1
  Rattus norvegicus (rat): Sgpl1
  Danio rerio (zebrafish): sgpl1
  Oryza sativa japonica (Japanese rice): OsJ_00009

[Cross-references]
  COG: COG0076
  GO: 0008117

[References]
  Van Veldhoven PP et al. Human sphingosine-1-phosphate lyase: cDNA cloning, functional expression studies and mapping to chromosome 10q22(1). Biochim Biophys Acta 1487:128-34 (2000) doi:10.1016/S1388-1981(00)00079-2
